(6Z)-octadecenoyl-CoA + oxidized [electron-transfer flavoprotein] + H(+) = (2E,6Z)-octadecadienoyl-CoA + reduced [electron-transfer flavoprotein]
Rhea reaction RHEA:83207

Left side:
- (6Z)-octadecenoyl-CoA [(6Z)-octadecenoyl-CoA(4−)]: CHEBI:75123; formula C39H64N7O17P3S, charge -4; SMILES CCCCCCCCCCC/C=C\CCCCC(=O)SCCNC(=O)CCNC(=O)[C@H](O)C(C)(C)COP(=O)([O-])OP(=O)([O-])OC[C@H]1O[C@@H](n2cnc3c(N)ncnc32)[C@H](O)[C@@H]1OP(=O)([O-])[O-]
- oxidized [electron-transfer flavoprotein]: GENERIC:10685; reactive part FAD (CHEBI:57692)
- H(+) [hydron]: CHEBI:15378; formula H, charge 1; SMILES [H+]
Right side:
- (2E,6Z)-octadecadienoyl-CoA [(2E,6Z)-octadecadi-2,6-enoyl-CoA(4−)]: CHEBI:232772; formula C39H62N7O17P3S, charge -4; SMILES CCCCCCCCCCC/C=C\CC/C=C/C(=O)SCCNC(=O)CCNC(=O)[C@H](O)C(C)(C)COP(=O)([O-])OP(=O)([O-])OC[C@H]1O[C@@H](n2cnc3c(N)ncnc32)[C@H](O)[C@@H]1OP(=O)([O-])[O-]
- reduced [electron-transfer flavoprotein]: GENERIC:10686; reactive part FADH2 (CHEBI:58307)
Reaction SMILES (left to right): CCCCCCCCCCC/C=C\CCCCC(=O)SCCNC(=O)CCNC(=O)[C@H](O)C(C)(C)COP(=O)([O-])OP(=O)([O-])OC[C@H]1O[C@@H](N2C=NC3=C2N=CN=C3N)[C@H](O)[C@@H]1OP(=O)([O-])[O-].CC1=CC2=C(C=C1C)N(C[C@H](O)[C@H](O)[C@H](O)COP(=O)([O-])OP(=O)([O-])OC[C@H]1O[C@@H](N3C=NC4=C3N=CN=C4N)[C@H](O)[C@@H]1O)C1=NC(=O)[N-]C(=O)C1=N2.[H+]>>CCCCCCCCCCC/C=C\CC/C=C/C(=O)SCCNC(=O)CCNC(=O)[C@H](O)C(C)(C)COP(=O)([O-])OP(=O)([O-])OC[C@H]1O[C@@H](N2C=NC3=C2N=CN=C3N)[C@H](O)[C@@H]1OP(=O)([O-])[O-].CC1=CC2=C(C=C1C)N(C[C@H](O)[C@H](O)[C@H](O)COP(=O)([O-])OP(=O)([O-])OC[C@H]1O[C@@H](N3C=NC4=C3N=CN=C4N)[C@H](O)[C@@H]1O)C1=C(N2)C(=O)NC(=O)N1
Status: preliminary, chemically balanced.
Gene Ontology function: GO:0004466 long-chain fatty acyl-CoA dehydrogenase activity
Comment: Inferred from experimental evidence in parent RHEA:17721.
Specific form of: a long-chain 2,3-saturated fatty acyl-CoA + oxidized [electron-transfer flavoprotein] + H(+) = a long-chain (2E)-enoyl-CoA + reduced [electron-transfer flavoprotein] (RHEA:17721)

Enzymes curated in Swiss-Prot (13 proteins, 6 organisms):
- Bos taurus (Bovine): ACADVL, Very long-chain specific acyl-CoA dehydrogenase, mitochondrial (P48818; physiological direction left-to-right; by similarity)
- Homo sapiens (Human): ACADL, Long-chain specific acyl-CoA dehydrogenase, mitochondrial (P28330; physiological direction left-to-right; curator inference; PMID:17564966); ACADVL, Very long-chain acyl-CoA dehydrogenase, mitochondrial (P49748; physiological direction left-to-right; curator inference; PMID:17564966); ACAD9, Complex I assembly factor ACAD9, mitochondrial (Q9H845; physiological direction left-to-right; curator inference; PMID:16020546, PMID:17564966)
- Macaca fascicularis (Crab-eating macaque) (Cynomolgus monkey): ACADL, Long-chain specific acyl-CoA dehydrogenase, mitochondrial (Q60HI0; physiological direction left-to-right; by similarity); ACADVL, Very long-chain specific acyl-CoA dehydrogenase, mitochondrial (Q8HXY7; physiological direction left-to-right; by similarity)
- Mus musculus (Mouse): Acadvl, Very long-chain specific acyl-CoA dehydrogenase, mitochondrial (P50544; physiological direction left-to-right; by similarity); Acadl, Long-chain specific acyl-CoA dehydrogenase, mitochondrial (P51174; physiological direction left-to-right; by similarity); Acad9, Complex I assembly factor ACAD9, mitochondrial (Q8JZN5; physiological direction left-to-right; by similarity)
- Rattus norvegicus (Rat): Acad9, Complex I assembly factor ACAD9, mitochondrial (B1WC61; physiological direction left-to-right; by similarity); Acadl, Long-chain specific acyl-CoA dehydrogenase, mitochondrial (P15650; physiological direction left-to-right; by similarity); Acadvl, Very long-chain specific acyl-CoA dehydrogenase, mitochondrial (P45953; physiological direction left-to-right; by similarity)
- Sus scrofa (Pig): ACADL, Long-chain specific acyl-CoA dehydrogenase, mitochondrial (P79274; physiological direction left-to-right; by similarity)

Literature: PMID:26474213
